cyclooctatin synthase
EC 1.14.99.62
Class: Oxidoreductases > Acting on paired donors, with incorporation or reduction of molecular oxygen > Miscellaneous
Systematic name: cyclooctat-9-ene-5,7-diol,hydrogen-donor:oxygen oxidoreductase (18-hydroxylating)
Also called: CotB4

Reaction
* cyclooctat-9-ene-5,7-diol + reduced acceptor + O2 = cyclooctatin + acceptor + H2O

Reactions in KEGG
* Cyclooctat-9-ene-5,7-diol + Reduced acceptor + Oxygen <=> Cyclooctatin + Acceptor + H2O (R12178)

Substrates
* cyclooctat-9-ene-5,7-diol; reduced acceptor; O2

Products
* cyclooctatin; acceptor; H2O

Pathways
* Biosynthesis of various other secondary metabolites (map00997)
* Metabolic pathways (map01100)
* Biosynthesis of secondary metabolites (map01110)

Comment
* Isolated from the bacterium Streptomyces melanosporofaciens M1614-43f2.

Orthologs
* cyclooctatin synthase (cotB4, K22998)

History
* EC 1.14.99.62 created 2018

References
* Kim SY et al. Cloning and heterologous expression of the cyclooctatin biosynthetic gene cluster afford a diterpene cyclase and two p450 hydroxylases. Chem Biol 16:736-43 (2009) PMID:19635410
* Gorner C et al. Identification, characterization and molecular adaptation of class I redox systems for the production of hydroxylated diterpenoids. Microb Cell Fact 15:86 (2016) PMID:27216162
